A drug

## Properties
- Type: Cellular therapy product

## Efficacy
- Antineoplastic, CAR-T cell

## Diseases
- Mantle cell lymphoma
- Acute lymphoblastic leukemia

## Targets
- CD19

## Pathways of the targets
- PI3K-Akt signaling pathway (hsa04151)
- Hematopoietic cell lineage (hsa04640)
- B cell receptor signaling pathway (hsa04662)

The drug described above: Brexucabtagene autoleucel (USAN)
KEGG drug D11880
Also called: Tecartus (TN)

## Classification
- Anatomical Therapeutic Chemical (ATC) classification > L ANTINEOPLASTIC AND IMMUNOMODULATING AGENTS > L01 ANTINEOPLASTIC AGENTS > L01X OTHER ANTINEOPLASTIC AGENTS > L01XL Antineoplastic cell and gene therapy > L01XL06 Brexucabtagene autoleucel
- Target-based classification of drugs > Cell surface molecules and ligands > Other cell surface molecules > CD molecules > CD19
- New drug approvals in the USA [br08319.html] > Cellular and gene therapy products
- New drug approvals in Europe [br08329.html] > European public assessment reports (EPAR) authorised medicine
- New drug approvals in Europe [br08329.html] > Cellular and gene therapy products
- New drug approvals in the USA, Europe and Japan [br08328.html] > Approval dates by FDA, EMA and PMDA

## Comment
- ATC code: L01XL06
- Product: D11880<US>

## Cross-references
- PubChem: 433774555
